One subsystem of Bordbar2010_Macrophage_Metabolism (BioModels MODEL1011090001), a genome-scale metabolic model of Homo sapiens: 1157 reactions (part 2 of 7).

reaction | equation | compartment | EC | gene rule | PMID
Glutamate transport via Na, H symport and K antiport | Potassium [cytoplasm] + glu-L [extracellular] + H+ [extracellular] + 3 Sodium [extracellular] -> glu-L [cytoplasm] + H+ [cytoplasm] + 3 Sodium [cytoplasm] + Potassium [extracellular] | several | - | - | -
L-cystine/L-glutamate exchanger | glu-L [cytoplasm] + Lcystin [extracellular] -> Lcystin [cytoplasm] + glu-L [extracellular] | several | - | - | -
L-glutamate secretion via secretory vesicle (ATP driven) | ATP C10H12N5O13P3 [cytoplasm] + glu-L [cytoplasm] + H2O [cytoplasm] -> ADP C10H12N5O10P2 [cytoplasm] + H+ [cytoplasm] + Phosphate [cytoplasm] + glu-L [extracellular] | several | 3.6.3.21 | - | -
Intracellular transport | glu-L [cytoplasm] <-> glu-L [endoplasmic_reticulum] | several | - | - | -
Na+/K+ exchanging ATPase | ATP C10H12N5O13P3 [cytoplasm] + H2O [cytoplasm] + 3 Sodium [cytoplasm] + 2 Potassium [extracellular] -> ADP C10H12N5O10P2 [cytoplasm] + H+ [cytoplasm] + 2 Potassium [cytoplasm] + Phosphate [cytoplasm] + 3 Sodium [extracellular] | several | 3.6.3.9 | - | -
Potassium transport  via proton antiport | Potassium [cytoplasm] + H+ [Golgi] <-> H+ [cytoplasm] + Potassium [Golgi] | several | - | - | -
SRTNt6(2)r | 2 Potassium [cytoplasm] + 2 Sodium [extracellular] + Serotonin [extracellular] <-> 2 Sodium [cytoplasm] + Serotonin [cytoplasm] + 2 Potassium [extracellular] | several | - | - | -
Serotonin uniport | Serotonin [extracellular] <-> Serotonin [cytoplasm] | several | - | - | -
D-alanine/glycine reversible exchange | Glycine [cytoplasm] + ala-D [extracellular] <-> ala-D [cytoplasm] + Glycine [extracellular] | several | - | - | -
L-alanine/glutamine reversible exchange | gln-L [cytoplasm] + ala-D [extracellular] <-> ala-D [cytoplasm] + gln-L [extracellular] | several | - | - | -
D-alanine transport via proton symport | ala-D [extracellular] + H+ [extracellular] <-> ala-D [cytoplasm] + H+ [cytoplasm] | several | - | - | -
D-alanine transport via proton symport (lysosome) | ala-D [lysosome] + H+ [lysosome] <-> ala-D [cytoplasm] + H+ [cytoplasm] | several | - | - | -
D-Alanine transport to perixosome | ala-D [cytoplasm] -> ala-D [peroxisome] | several | - | - | -
L-alanine/glutamine reversible exchange | gln-L [cytoplasm] + ala-L [extracellular] <-> ala-L [cytoplasm] + gln-L [extracellular] | several | - | - | -
L-alanine/glycine reversible exchange | Glycine [cytoplasm] + ala-L [extracellular] <-> ala-L [cytoplasm] + Glycine [extracellular] | several | - | - | -
L alanine reversible transport via proton symport | ala-L [extracellular] + H+ [extracellular] <-> ala-L [cytoplasm] + H+ [cytoplasm] | several | - | - | -
L-alanine reversible transport via proton symport (lysosome) | ala-L [lysosome] + H+ [lysosome] <-> ala-L [cytoplasm] + H+ [cytoplasm] | several | - | - | -
Alanine transport (Na, H coupled) | H+ [cytoplasm] + ala-L [extracellular] + 2 Sodium [extracellular] <-> ala-L [cytoplasm] + 2 Sodium [cytoplasm] + H+ [extracellular] | several | - | - | -
L-alanine/L-asparagine Na-dependent exchange (Asn-L in) | ala-L [cytoplasm] + asn-L [extracellular] + Sodium [extracellular] -> asn-L [cytoplasm] + Sodium [cytoplasm] + ala-L [extracellular] | several | - | - | -
L-alanine/L-asparagine Na-dependent exchange (Ala-L in) | asn-L [cytoplasm] + ala-L [extracellular] + Sodium [extracellular] -> ala-L [cytoplasm] + Sodium [cytoplasm] + asn-L [extracellular] | several | - | - | -
L-alanine/L-cysteine Na-dependent exchange (Cys-L in) | ala-L [cytoplasm] + cys-L [extracellular] + Sodium [extracellular] -> cys-L [cytoplasm] + Sodium [cytoplasm] + ala-L [extracellular] | several | - | - | -
L-alanine/L-cysteine Na-dependent exchange (Ala-L in) | cys-L [cytoplasm] + ala-L [extracellular] + Sodium [extracellular] -> ala-L [cytoplasm] + Sodium [cytoplasm] + cys-L [extracellular] | several | - | - | -
L-alanine/L-glutamine Na-dependent exchange (Gln-L in) | ala-L [cytoplasm] + gln-L [extracellular] + Sodium [extracellular] -> gln-L [cytoplasm] + Sodium [cytoplasm] + ala-L [extracellular] | several | - | - | -
L-alanine/L-glutamine Na-dependent exchange (Ala-L in) | gln-L [cytoplasm] + ala-L [extracellular] + Sodium [extracellular] -> ala-L [cytoplasm] + Sodium [cytoplasm] + gln-L [extracellular] | several | - | - | -
G-glutamyltransferase (e) | ala-L [cytoplasm] + Reduced glutathione [cytoplasm] -> Cys Gly C5H10N2O3S [extracellular] + 5 L Glutamyl L alanine C8H13N2O5 [extracellular] | several | - | - | -
CGLYt3(2) | Cys Gly C5H10N2O3S [extracellular] + 2 H+ [extracellular] -> Cys Gly C5H10N2O3S [cytoplasm] + 2 H+ [cytoplasm] | several | - | - | -
Gamma-glutamylcyclotransferase | 5 L Glutamyl L alanine C8H13N2O5 [extracellular] -> 5-Oxoproline [cytoplasm] + ala-L [cytoplasm] | several | - | - | -
L-alanine/L-serine Na-dependent exchange (Ser-L in) | ala-L [cytoplasm] + Sodium [extracellular] + ser-L [extracellular] -> Sodium [cytoplasm] + ser-L [cytoplasm] + ala-L [extracellular] | several | - | - | -
L-alanine/L-serine Na-dependent exchange (Ala-L in) | ser-L [cytoplasm] + ala-L [extracellular] + Sodium [extracellular] -> ala-L [cytoplasm] + Sodium [cytoplasm] + ser-L [extracellular] | several | - | - | -
L-alanine/L-threonine Na-dependent exchange (Thr-L in) | ala-L [cytoplasm] + Sodium [extracellular] + thr-L [extracellular] -> Sodium [cytoplasm] + thr-L [cytoplasm] + ala-L [extracellular] | several | - | - | -
L-alanine/L-threonine Na-dependent exchange (Ala-L in) | thr-L [cytoplasm] + ala-L [extracellular] + Sodium [extracellular] -> ala-L [cytoplasm] + Sodium [cytoplasm] + thr-L [extracellular] | several | - | - | -
L-threonine/L-asparagine Na-dependent exchange (Thr-L in) | asn-L [cytoplasm] + Sodium [extracellular] + thr-L [extracellular] -> Sodium [cytoplasm] + thr-L [cytoplasm] + asn-L [extracellular] | several | - | - | -
L-cysteine/L-asparagine Na-dependent exchange (Asn-L in) | cys-L [cytoplasm] + asn-L [extracellular] + Sodium [extracellular] -> asn-L [cytoplasm] + Sodium [cytoplasm] + cys-L [extracellular] | several | - | - | -
Asparagine transport (Na, H coupled) | H+ [cytoplasm] + asn-L [extracellular] + 2 Sodium [extracellular] <-> asn-L [cytoplasm] + 2 Sodium [cytoplasm] + H+ [extracellular] | several | - | - | -
L-asparagine transport, mitochondrial | asn-L [cytoplasm] -> asn-L [mitochondrion] | several | - | - | -
L-cysteine/L-asparagine Na-dependent exchange (Cys-L in) | asn-L [cytoplasm] + cys-L [extracellular] + Sodium [extracellular] -> cys-L [cytoplasm] + Sodium [cytoplasm] + asn-L [extracellular] | several | - | - | -
L-glutamine/L-asparagine Na-dependent exchange (Asn-L in) | gln-L [cytoplasm] + asn-L [extracellular] + Sodium [extracellular] -> asn-L [cytoplasm] + Sodium [cytoplasm] + gln-L [extracellular] | several | - | - | -
L-glutamine/L-asparagine Na-dependent exchange (Gln-L in) | asn-L [cytoplasm] + gln-L [extracellular] + Sodium [extracellular] -> gln-L [cytoplasm] + Sodium [cytoplasm] + asn-L [extracellular] | several | - | - | -
L-serine/L-asparagine Na-dependent exchange (Asn-L in) | ser-L [cytoplasm] + asn-L [extracellular] + Sodium [extracellular] -> asn-L [cytoplasm] + Sodium [cytoplasm] + ser-L [extracellular] | several | - | - | -
L-serine/L-asparagine Na-dependent exchange (Ser-L in) | asn-L [cytoplasm] + Sodium [extracellular] + ser-L [extracellular] -> Sodium [cytoplasm] + ser-L [cytoplasm] + asn-L [extracellular] | several | - | - | -
L-threonine/L-asparagine Na-dependent exchange (Asn-L in) | thr-L [cytoplasm] + asn-L [extracellular] + Sodium [extracellular] -> asn-L [cytoplasm] + Sodium [cytoplasm] + thr-L [extracellular] | several | - | - | -
L-cysteine/L-threonine Na-dependent exchange (Thr-L in) | cys-L [cytoplasm] + Sodium [extracellular] + thr-L [extracellular] -> Sodium [cytoplasm] + thr-L [cytoplasm] + cys-L [extracellular] | several | - | - | -
L-cysteine/L-glutamine Na-dependent exchange (Cys-L in) | gln-L [cytoplasm] + cys-L [extracellular] + Sodium [extracellular] -> cys-L [cytoplasm] + Sodium [cytoplasm] + gln-L [extracellular] | several | - | - | -
L-cysteine/L-glutamine reversible exchanger | gln-L [cytoplasm] + cys-L [extracellular] <-> cys-L [cytoplasm] + gln-L [extracellular] | several | - | - | -
L-cysteine/glycine exchanger | cys-L [cytoplasm] + Glycine [extracellular] -> Glycine [cytoplasm] + cys-L [extracellular] | several | - | - | -
CYSGLYexR | cys-L [cytoplasm] + Glycine [extracellular] <-> Glycine [cytoplasm] + cys-L [extracellular] | several | - | - | -
L-serine/L-cysteine Na-dependent exchange (Cys-L in) | ser-L [cytoplasm] + cys-L [extracellular] + Sodium [extracellular] -> cys-L [cytoplasm] + Sodium [cytoplasm] + ser-L [extracellular] | several | - | - | -
L-cysteine transport via diffusion (extracellular to cytosol) | cys-L [extracellular] <-> cys-L [cytoplasm] | several | - | - | -
L-cysteine/L-glutamine Na-dependent exchange (Gln-L in) | cys-L [cytoplasm] + gln-L [extracellular] + Sodium [extracellular] -> gln-L [cytoplasm] + Sodium [cytoplasm] + cys-L [extracellular] | several | - | - | -
L-cysteine/L-threonine Na-dependent exchange (Cys-L in) | thr-L [cytoplasm] + cys-L [extracellular] + Sodium [extracellular] -> cys-L [cytoplasm] + Sodium [cytoplasm] + thr-L [extracellular] | several | - | - | -
L-serine/L-cysteine Na-dependent exchange (Ser-L in) | cys-L [cytoplasm] + Sodium [extracellular] + ser-L [extracellular] -> Sodium [cytoplasm] + ser-L [cytoplasm] + cys-L [extracellular] | several | - | - | -
L-cysteine reversible transport via sodium symport | cys-L [extracellular] + Sodium [extracellular] -> cys-L [cytoplasm] + Sodium [cytoplasm] | several | - | - | -
L-cystine/glycine exchanger (cystine in) | ser-L [cytoplasm] + Lcystin [extracellular] -> Lcystin [cytoplasm] + ser-L [extracellular] | several | - | - | -
L-serine/L-glutamine Na-dependent exchange (Ser-L in) | gln-L [cytoplasm] + Sodium [extracellular] + ser-L [extracellular] -> Sodium [cytoplasm] + ser-L [cytoplasm] + gln-L [extracellular] | several | - | - | -
L-serine/L-glutamine Na-dependent exchange (Gln-L in) | ser-L [cytoplasm] + gln-L [extracellular] + Sodium [extracellular] -> gln-L [cytoplasm] + Sodium [cytoplasm] + ser-L [extracellular] | several | - | - | -
Glutamine transport (Na, H coupled) | H+ [cytoplasm] + gln-L [extracellular] + 2 Sodium [extracellular] <-> gln-L [cytoplasm] + 2 Sodium [cytoplasm] + H+ [extracellular] | several | - | - | -
L-glutamine transport via electroneutral transporter | gln-L [cytoplasm] -> gln-L [mitochondrion] | several | - | - | -
D-Serine/Glutamine reversible exchange | gln-L [cytoplasm] + ser-D [extracellular] <-> ser-D [cytoplasm] + gln-L [extracellular] | several | - | - | -
L-threonine/L-glutamine Na-dependent exchange (Gln-L in) | thr-L [cytoplasm] + gln-L [extracellular] + Sodium [extracellular] -> gln-L [cytoplasm] + Sodium [cytoplasm] + thr-L [extracellular] | several | - | - | -
L-Serine/Glutamine reversible exchange | gln-L [cytoplasm] + ser-L [extracellular] <-> ser-L [cytoplasm] + gln-L [extracellular] | several | - | - | -
L-glutamine reversible transport via sodium symport | gln-L [extracellular] + Sodium [extracellular] -> gln-L [cytoplasm] + Sodium [cytoplasm] | several | - | - | -
L-threonine/L-glutamine Na-dependent exchange (Thr-L in) | gln-L [cytoplasm] + Sodium [extracellular] + thr-L [extracellular] -> Sodium [cytoplasm] + thr-L [cytoplasm] + gln-L [extracellular] | several | - | - | -
L-threonine/glycine reversible exchange | gln-L [cytoplasm] + thr-L [extracellular] <-> thr-L [cytoplasm] + gln-L [extracellular] | several | - | - | -
L-serine/L-threonine Na-dependent exchange (Ser-L in) | thr-L [cytoplasm] + Sodium [extracellular] + ser-L [extracellular] -> Sodium [cytoplasm] + ser-L [cytoplasm] + thr-L [extracellular] | several | - | - | -
L-Serine/Glycine reversible exchange | Glycine [cytoplasm] + ser-L [extracellular] <-> ser-L [cytoplasm] + Glycine [extracellular] | several | - | - | -
Glycine reversible transport via proton symport | Glycine [extracellular] + H+ [extracellular] <-> Glycine [cytoplasm] + H+ [cytoplasm] | several | - | - | -
Glycine secretion via secretory vesicle (ATP driven) | ATP C10H12N5O13P3 [cytoplasm] + 3 Glycine [cytoplasm] + H2O [cytoplasm] -> ADP C10H12N5O10P2 [cytoplasm] + H+ [cytoplasm] + Phosphate [cytoplasm] + 3 Glycine [extracellular] | several | - | - | -
Glycine transport via sodium symport | Glycine [extracellular] + Sodium [extracellular] -> Glycine [cytoplasm] + Sodium [cytoplasm] | several | - | - | -
Glycine reversible transport via proton symport (lysosome) | Glycine [lysosome] + H+ [lysosome] <-> Glycine [cytoplasm] + H+ [cytoplasm] | several | - | - | -
Glycine passive transport to mitochondria | Glycine [cytoplasm] <-> Glycine [mitochondrion] | several | - | - | -
Glycine passive transport to peroxisome | Glycine [cytoplasm] <-> Glycine [peroxisome] | several | - | - | -
D-Serine/Glycine reversible exchange | Glycine [cytoplasm] + ser-D [extracellular] <-> ser-D [cytoplasm] + Glycine [extracellular] | several | - | - | -
L-threonine/glycine reversible exchange | Glycine [cytoplasm] + thr-L [extracellular] <-> thr-L [cytoplasm] + Glycine [extracellular] | several | - | - | -
Serine transport (Na, H coupled) | H+ [cytoplasm] + 2 Sodium [extracellular] + ser-L [extracellular] <-> 2 Sodium [cytoplasm] + ser-L [cytoplasm] + H+ [extracellular] | several | - | - | -
L-serine transport, peroxisomal | ser-L [cytoplasm] <-> ser-L [peroxisome] | several | - | - | -
L-serine/L-threonine Na-dependent exchange (Thr-L in) | ser-L [cytoplasm] + Sodium [extracellular] + thr-L [extracellular] -> Sodium [cytoplasm] + thr-L [cytoplasm] + ser-L [extracellular] | several | - | - | -
Serine/Lysine Na-dependent exchange (Ser in) | lys-L [cytoplasm] + Sodium [extracellular] + ser-L [extracellular] -> Sodium [cytoplasm] + ser-L [cytoplasm] + lys-L [extracellular] | several | - | - | -
L-lysine transport in via sodium symport | lys-L [extracellular] + Sodium [extracellular] -> lys-L [cytoplasm] + Sodium [cytoplasm] | several | - | - | -
Arginine/Lysine exchanger (Arg in) | lys-L [cytoplasm] + arg-L [extracellular] -> arg-L [cytoplasm] + lys-L [extracellular] | several | - | - | -
Arginine mitochondrial transport via ornithine carrier | arg-L [cytoplasm] + H+ [mitochondrion] <-> H+ [cytoplasm] + arg-L [mitochondrion] | several | - | - | -
LYStiDF | lys-L [extracellular] -> lys-L [cytoplasm] | several | - | - | -
L-lysine transport, peroxisomal (irreversible) | lys-L [cytoplasm] -> lys-L [peroxisome] | several | - | - | -
L-lysine transport, nuclear | lys-L [cytoplasm] <-> lys-L [nucleus] | several | - | - | -
L-serine via sodium symport | Sodium [extracellular] + ser-L [extracellular] -> Sodium [cytoplasm] + ser-L [cytoplasm] | several | - | - | -
L-threonine  via sodium symport | Sodium [extracellular] + thr-L [extracellular] -> Sodium [cytoplasm] + thr-L [cytoplasm] | several | - | - | -
L-asparagine transport in via sodium symport | asn-L [extracellular] + Sodium [extracellular] -> asn-L [cytoplasm] + Sodium [cytoplasm] | several | - | - | -
Alanine-Sodium symporter | ala-L [extracellular] + Sodium [extracellular] -> ala-L [cytoplasm] + Sodium [cytoplasm] | several | - | - | -
Thiamine monophosphate transport, mitochondrial | Thiamin monophosphate [cytoplasm] + Hydroxide ion HO [mitochondrion] <-> Hydroxide ion HO [cytoplasm] + Thiamin monophosphate [mitochondrion] | several | - | - | -
5,6,7,8-Tetrahydrofolate transport, diffusion, lysosomal | 5,6,7,8-Tetrahydrofolate [cytoplasm] <-> 5,6,7,8-Tetrahydrofolate [lysosome] | several | - | - | -
5,6,7,8-Tetrahydrofolate transport, diffusion, mitochondrial | 5,6,7,8-Tetrahydrofolate [cytoplasm] <-> 5,6,7,8-Tetrahydrofolate [mitochondrion] | several | - | - | -
5-glutamyl-THF transport,m mitochondrial | Pentaglutamyl folate (THF) [mitochondrion] -> Pentaglutamyl folate (THF) [cytoplasm] | several | - | - | -
5-glutamyl-THF transport, lysosomal | Pentaglutamyl folate (THF) [cytoplasm] -> Pentaglutamyl folate (THF) [lysosome] | several | - | - | -
6-glutamyl-DHF transport,m mitochondrial | Haxglutamyl folate (DHF) [mitochondrion] -> Haxglutamyl folate (DHF) [cytoplasm] | several | - | - | -
6-glutamyl-DHF transport, lysosomal | Haxglutamyl folate (DHF) [cytoplasm] -> Haxglutamyl folate (DHF) [lysosome] | several | - | - | -
Hydroxylated testosterone transport | 6 beta hydroxy testosterone [cytoplasm] <-> 6 beta hydroxy testosterone [extracellular] | several | - | - | -
6-glutamyl-THF transport,m mitochondrial | Hexaglutamyl folate (THF) [mitochondrion] -> Hexaglutamyl folate (THF) [cytoplasm] | several | - | - | -
6-glutamyl-THF transport, lysosomal | Hexaglutamyl folate (THF) [cytoplasm] -> Hexaglutamyl folate (THF) [lysosome] | several | - | - | -
Cholesterol precursor intracellular transport | Cholesta-5,7-dien-3beta-ol [endoplasmic_reticulum] <-> Cholesta-5,7-dien-3beta-ol [cytoplasm] | several | - | - | -
7-glutamyl-DHF transport,m mitochondrial | Heptaglutamyl folate (DHF) [mitochondrion] -> Heptaglutamyl folate (DHF) [cytoplasm] | several | - | - | -
7-glutamyl-DHF transport, lysosomal | Heptaglutamyl folate (DHF) [cytoplasm] -> Heptaglutamyl folate (DHF) [lysosome] | several | - | - | -
7-glutamyl-THF transport,m mitochondrial | Heptaglutamyl folate (THF) [mitochondrion] -> Heptaglutamyl folate (THF) [cytoplasm] | several | - | - | -
7-glutamyl-THF transport, lysosomal | Heptaglutamyl folate (THF) [cytoplasm] -> Heptaglutamyl folate (THF) [lysosome] | several | - | - | -
ABTti | L Arabinitol C5H12O5 [cytoplasm] -> L Arabinitol C5H12O5 [extracellular] | several | - | - | -
4-aminobutyrate reversible transport in via proton symport (lysosome) | 4-Aminobutanoate [lysosome] + H+ [lysosome] <-> 4-Aminobutanoate [cytoplasm] + H+ [cytoplasm] | several | - | - | -
4 aminobutanoate mitochondrial transport via diffusion | 4-Aminobutanoate [cytoplasm] <-> 4-Aminobutanoate [mitochondrion] | several | - | - | -
4 aminobutyrate reversible transport in via proton symport | 4-Aminobutanoate [extracellular] + H+ [extracellular] <-> 4-Aminobutanoate [cytoplasm] + H+ [cytoplasm] | several | - | - | -
ABUTt4(2)r | 4-Aminobutanoate [extracellular] + 2 Sodium [extracellular] <-> 4-Aminobutanoate [cytoplasm] + 2 Sodium [cytoplasm] | several | - | - | -
GABA secretion via secretory vesicle (ATP driven) | 3 4-Aminobutanoate [cytoplasm] + ATP C10H12N5O13P3 [cytoplasm] + H2O [cytoplasm] -> ADP C10H12N5O10P2 [cytoplasm] + H+ [cytoplasm] + Phosphate [cytoplasm] + 3 4-Aminobutanoate [extracellular] | several | - | - | -
Acetoacetate transport via proton symport | Acetoacetate [extracellular] + H+ [extracellular] <-> Acetoacetate [cytoplasm] + H+ [cytoplasm] | several | - | - | -
Acetoacetate mitochondrial transport via H+ symport | Acetoacetate [cytoplasm] + H+ [cytoplasm] <-> Acetoacetate [mitochondrion] + H+ [mitochondrion] | several | - | - | -
Acetoacetate transport via diffusion, glyoxysome | Acetoacetate [cytoplasm] <-> Acetoacetate [peroxisome] | several | - | - | -
Acetaldehyde reversible transport | Acetaldehyde [extracellular] <-> Acetaldehyde [cytoplasm] | several | - | - | -
Acetaldehyde mitochondrial diffusion | Acetaldehyde [mitochondrion] <-> Acetaldehyde [cytoplasm] | several | - | - | -
Acetaldehyde reversible transport (ER) | Acetaldehyde [endoplasmic_reticulum] <-> Acetaldehyde [cytoplasm] | several | - | - | -
Acetaldehyde transport via diffusion, glyoxysome | Acetaldehyde [peroxisome] <-> Acetaldehyde [cytoplasm] | several | - | - | -
Acetyl-coa transport | Acetyl-CoA [cytoplasm] <-> Acetyl-CoA [Golgi] | several | - | - | -
Acetyl CoA transport  nuclear | Acetyl-CoA [cytoplasm] <-> Acetyl-CoA [nucleus] | several | - | - | -
Acetyl-coa transport | Acetyl-CoA [cytoplasm] <-> Acetyl-CoA [endoplasmic_reticulum] | several | - | - | -
Acetone transport via proton symport | Acetone [extracellular] + H+ [extracellular] <-> Acetone [cytoplasm] + H+ [cytoplasm] | several | - | - | -
Acetone mitochondrial transport via proton symport | Acetone [cytoplasm] + H+ [cytoplasm] <-> Acetone [mitochondrion] + H+ [mitochondrion] | several | - | - | -
Acgagbside hs intracellular transport | Alpha GalNAc globoside (homo sapiens) [cytoplasm] <-> Alpha GalNAc globoside (homo sapiens) [Golgi] | several | - | - | -
Acgagbside hs intracellular transport | Alpha GalNAc globoside (homo sapiens) [cytoplasm] <-> Alpha GalNAc globoside (homo sapiens) [lysosome] | several | - | - | -
Blood group intracellular transport | Type IIIA glycolipid [extracellular] <-> Type IIIA glycolipid [cytoplasm] | several | - | - | -
Blood group intracellular transport | Type IIIA glycolipid [Golgi] <-> Type IIIA glycolipid [cytoplasm] | several | - | - | -
Blood group intracellular transport | Type IIIAb [extracellular] <-> Type IIIAb [cytoplasm] | several | - | - | -
Blood group intracellular transport | Type IIIAb [Golgi] <-> Type IIIAb [cytoplasm] | several | - | - | -
N-acetyl-galactosamine lysosomal efflux | N-Acetyl-D-galactosamine [lysosome] -> N-Acetyl-D-galactosamine [cytoplasm] | several | - | - | -
N-acetyl-glucosamine lysosomal efflux | N-Acetyl-D-glucosamine [lysosome] -> N-Acetyl-D-glucosamine [cytoplasm] | several | - | - | -
Acetylcholine secretion via secretory vesicle (ATP driven) | 3 Acetylcholine [cytoplasm] + 2 ATP C10H12N5O13P3 [cytoplasm] + 2 H2O [cytoplasm] -> 2 ADP C10H12N5O10P2 [cytoplasm] + 2 H+ [cytoplasm] + 2 Phosphate [cytoplasm] + 3 Acetylcholine [extracellular] | several | - | - | -
ACN13ACNGALGBSIDEte | Sialyl (1,3) sialyl (2,6) galactosylgloboside (homo sapiens) [cytoplasm] <-> Sialyl (1,3) sialyl (2,6) galactosylgloboside (homo sapiens) [extracellular] | several | - | - | -
Acn13acngalgbside hs intracellular transport | Sialyl (1,3) sialyl (2,6) galactosylgloboside (homo sapiens) [cytoplasm] <-> Sialyl (1,3) sialyl (2,6) galactosylgloboside (homo sapiens) [Golgi] | several | - | - | -
ACN23ACNGALGBSIDEte | Sialyl (2,3) sialyl (2,6) galactosylgloboside (homo sapiens) [cytoplasm] <-> Sialyl (2,3) sialyl (2,6) galactosylgloboside (homo sapiens) [extracellular] | several | - | - | -
Acn23acngalgbside intracellular transport | Sialyl (2,3) sialyl (2,6) galactosylgloboside (homo sapiens) [cytoplasm] <-> Sialyl (2,3) sialyl (2,6) galactosylgloboside (homo sapiens) [Golgi] | several | - | - | -
Blood group intracellular transport | 3',8'-LD1 [extracellular] <-> 3',8'-LD1 [cytoplasm] | several | - | - | -
Blood group intracellular transport | 3',8'-LD1 [Golgi] <-> 3',8'-LD1 [cytoplasm] | several | - | - | -
ACNACNGALGBSIDEte | Disialyl galactosylgloboside (homo sapiens) [cytoplasm] <-> Disialyl galactosylgloboside (homo sapiens) [extracellular] | several | - | - | -
Acnacngalgbside hs intracellular transport | Disialyl galactosylgloboside (homo sapiens) [cytoplasm] <-> Disialyl galactosylgloboside (homo sapiens) [Golgi] | several | - | - | -
N-acetylneuraminate transport into lysososme | N-Acetylneuraminate [cytoplasm] + H+ [cytoplasm] <-> N-Acetylneuraminate [lysosome] + H+ [lysosome] | several | - | - | -
N-acetylneuraminate nuclear import | N-Acetylneuraminate [cytoplasm] -> N-Acetylneuraminate [nucleus] | several | - | - | -
Blood group intracellular transport | VI3NeuAc-nLc6Cer [extracellular] <-> VI3NeuAc-nLc6Cer [cytoplasm] | several | - | - | -
Blood group intracellular transport | VI3NeuAc-nLc6Cer [Golgi] <-> VI3NeuAc-nLc6Cer [cytoplasm] | several | - | - | -
Acetate reversible transport via proton symport | Acetate [extracellular] + H+ [extracellular] <-> Acetate [cytoplasm] + H+ [cytoplasm] | several | - | - | -
Acetate mitochondrial transport via proton symport | Acetate [cytoplasm] + H+ [cytoplasm] <-> Acetate [mitochondrion] + H+ [mitochondrion] | several | - | - | -
Acetate transport, Golgi apparatus | Acetate [cytoplasm] <-> Acetate [Golgi] | several | - | - | -
Adenine transport via diffusion | Adenine [extracellular] <-> Adenine [cytoplasm] | several | - | - | -
Adenine facilated transport from lysosome | Adenine [lysosome] <-> Adenine [cytoplasm] | several | - | - | -
Intracellular transport (peroxisome) | Acyl-dihydroxyacetone phosphate [cytoplasm] <-> Acyl-dihydroxyacetone phosphate [peroxisome] | several | - | - | -
Adenosine facilated transport in cytosol | Adenosine [extracellular] <-> Adenosine [cytoplasm] | several | - | - | -
Adenosine facilated transport from lysosome | Adenosine [lysosome] <-> Adenosine [cytoplasm] | several | - | - | -
Equilibrative nucleoside transporter, mitochondrial | Adenosine [cytoplasm] <-> Adenosine [mitochondrion] | several | - | - | -
Adenosine transport (Na/Adn cotransport) | Adenosine [extracellular] + Sodium [extracellular] -> Adenosine [cytoplasm] + Sodium [cytoplasm] | several | - | - | -
Adenosine transport (1:2 Na/Adn cotransport) | Adenosine [extracellular] + 2 Sodium [extracellular] -> Adenosine [cytoplasm] + 2 Sodium [cytoplasm] | several | - | - | -
ADPribose transport | ADPribose C15H21N5O14P2 [extracellular] -> ADPribose C15H21N5O14P2 [cytoplasm] | several | - | - | -
ADP transporter, peroxisomal | ADP C10H12N5O10P2 [cytoplasm] <-> ADP C10H12N5O10P2 [peroxisome] | several | - | - | -
Fatty acid intracellular transport | Adrenyl coenzyme A [cytoplasm] <-> Adrenyl coenzyme A [peroxisome] | several | - | - | -
Transport into the mitochondria (carnitine) | Adrenyl carnitine [cytoplasm] -> Adrenyl carnitine [mitochondrion] | several | - | - | -
Adrenaline secretion via secretory vesicle (ATP driven) | 3 Adrenaline [cytoplasm] + 2 ATP C10H12N5O13P3 [cytoplasm] + 2 H2O [cytoplasm] -> 2 ADP C10H12N5O10P2 [cytoplasm] + 2 H+ [cytoplasm] + 2 Phosphate [cytoplasm] + 3 Adrenaline [extracellular] | several | - | - | -
Xenobiotic transport | Aflatoxin c [extracellular] <-> Aflatoxin c [cytoplasm] | several | - | - | -
Alkyl glycerol phosphate transport | 1-alkyldihydroxyacetone phosphate [cytoplasm] <-> 1-alkyldihydroxyacetone phosphate [peroxisome] | several | - | - | -
Glucuronidated compound transport | Etiocholan-3alpha-ol-17-one 3-glucuronide [cytoplasm] + ATP C10H12N5O13P3 [cytoplasm] + H2O [cytoplasm] -> ADP C10H12N5O10P2 [cytoplasm] + H+ [cytoplasm] + Phosphate [cytoplasm] + Etiocholan-3alpha-ol-17-one 3-glucuronide [extracellular] | several | - | - | -

Subsystem: Transport reactions